MIR154 (Homo sapiens): relations recorded in Comparative Toxicogenomics Database

MIR154 is affected by Carbon [PMID 26068961]; benzo[a]pyrene [PMID 27901495]; hydrogen peroxide [PMID 26339600]; methylisothiazolinone [PMID 31629900]; valproic acid [PMID 29154799].